Relations of Homo sapiens PGRMC1 in Comparative Toxicogenomics Database, through Pathway Commons
This database curates links between chemicals and genes. Its gene-to-gene pairs are inferred by rule, often only because both genes are linked to the same chemical, so the cited papers may not show a direct effect.

PGRMC1 has its state changed by AQP7 [PMID 11972053, 32406909]; AQP9 [PMID 11972053, 19341753, 32406909]; AS3MT [PMID 28537708, 32406909]; CTSL [PMID 23968587, 32406909]; GSTO1 [PMID 16930657, 32406909]; OGA; PNP [PMID 12928150, 19248796, 32406909]; SLCO1B1 [PMID 16479312, 32406909].
PGRMC1 is affected by 2,3,7,8-tetrachlorodibenzodioxine [PMID 9006096, 21496263]; Bisphenol B [PMID 34186270]; CGP 52608 [PMID 28238834]; Enterolactone [PMID 19167446]; FR900359 [PMID 37730182]; Lactic Acid [PMID 30851411]; N(alpha)-methyl-L-tryptophan [PMID 31054353]; afimoxifene [PMID 16849584]; aristolochic acid A [PMID 33212167]; arsenite(3-) [PMID 32406909]; benzo[a]pyrene [PMID 27901495]; bisphenol A [PMID 25181051, 30903817, 32145629, 37567409]; bisphenol F [PMID 31601247]; cadmium atom [PMID 35301059]; caffeine [PMID 35688186]; cetrorelix [PMID 18160741]; cisplatin [PMID 27594783]; cobalt dichloride [PMID 19376846]; copper(II) sulfate [PMID 19549813]; coumarin [PMID 35688186]; coumestrol [PMID 19167446]; cyclosporin A [PMID 25562108]; desogestrel [PMID 18160741]; doxorubicin [PMID 29803840]; enzyme inhibitor [PMID 23301498].
PGRMC1 is affected by fulvestrant [PMID 31601247]; isotretinoin [PMID 20436886]; ivermectin [PMID 32959892]; paracetamol [PMID 22230336]; perfluorooctanoic acid [PMID 26879310]; picoxystrobin [PMID 33512557]; quercetin [PMID 35688186]; ribonucleotide; rotenone [PMID 33512557]; sodium arsenite [PMID 21457566, 25270620]; testosterone enanthate [PMID 18160741]; titanium dioxide [PMID 30910687]; valproic acid [PMID 25979313, 29154799].
PGRMC1 is in a complex with G3BP1; RORA.